pheophorbide a
Homo sapiens, Comparative Toxicogenomics Database, MeSH C032623

Interactions in context:
- ABCG2 protein affects the reaction [3-(6-isobutyl-9-methoxy-1,4-dioxo-1,2,3,4,6,7,12,12a-octahydropyrazino(1',2'-1,6)pyrido(3,4-b)indol-3-yl)propionic acid tert-butyl ester results in decreased transport of pheophorbide a] (PMID 30217652)
- ABCG2 protein affects the reaction [Mifepristone results in decreased transport of pheophorbide a] (PMID 30217652)
